Regulon: Zur regulon
Species: Serratia proteamaculans 568
Database: RegPrecise 3
Biological process: Zinc homeostasis
Effector: Zinc ion, (Zn2+)
Regulator family: FUR
Regulator locus tag: Spro_4457
Regulog: Zur - Enterobacteriales
Regulator type: Transcription factor
Regulation mode: repressor
Size: 20 genes in 9 operons
Method: comparative genomics reconstruction; positions are relative to the first gene's start codon

Regulated operons:
- znuC-znuB. Site: GAGGCGTGATATTATAACATTCG at -50 (score 5.8). Genes: znuC (Spro_2774): high-affinity zinc ABC transporter, ATP-binding protein; znuB (Spro_2775): high-affinity zinc ABC transporter, membrane component.
- znuA. Site: CGAATGTTATAATATCACGCCTC at -51 (score 5.7). Genes: znuA (Spro_2773): high-affinity zinc ABC transporter, substrate-binding protein.
- rpmE2-rpmJ2. Site: TTATTGTTATAGTATAACATTAC at -36 (score 6.2). Genes: rpmE2 (Spro_1125): 50S ribosomal protein L31 paralog; rpmJ2 (Spro_1124): 50S ribosomal protein L36 paralog.
- znuC2-znuB2-znuA2. Site: GTGATGTTATAATGTAACACTTA at -185 (score 5.8). Genes: znuC2 (Spro_1121): putative zinc ABC transporter, ATP-binding protein; znuB2 (Spro_1122): putative zinc ABC transporter, membrane protein; znuA2 (Spro_1123): putative zinc ABC transporter, substrate-binding protein.
- yciA-can2-yciC. Site: GATATGTTATAACATAACAAAAT at -69 (score 5.8). Genes: yciA (Spro_2628): protein of unknown function DUF198; can2 (Spro_2627): carbonic anhydrase; yciC (Spro_2626): Putative zinc chaperone, COG0523 family.
- dksA2. Site: GATATGTTATAATATAACAATTA at -43 (score 6.5). Genes: dksA2 (Spro_1939): DnaK suppressor protein.
- omr1-znuX-znuW-znuY-Spro_1301. Sites: TTATTGTTATGTTATAACATAAC at -85 (score 6); GTTATGTTATAACATAACAAAAA at -80 (score 5.7). Genes: omr1 (Spro_1297): predicted zinc-related TonB-dependent outer membrane transporter; znuX (Spro_1298): predicted zinc-related ABC transporter, periplasmic binding protein; znuW (Spro_1299): predicted zinc-related methyltransferase type 12; znuY (Spro_1300): predicted zinc-related ABC transporter, permease protein; Spro_1301: predicted zinc-related ABC transporter, ATP-binding protein.
- ECA3248-ECA3247. Site: TTTATGTTACTTTATAACAATAA at -3 (score 5.3). Genes: ECA3248 (Spro_3632): ABC-type uncharacterized transport system, periplasmic component; ECA3247 (Spro_3631): ABC-type uncharacterized transport system, permease component.
- CKO_00947. Site: GAGATGTTTTGTTATAACGTATC at -47 (score 5.4). Genes: CKO_00947 (Spro_3158): hypothetical protein.
